Flagellar hook-associated protein 2 (fliD, b1924, UniProt P24216)

Organism: Escherichia coli K-12 MG1655
General function: cell adhesion
Specific function: Required for the morphogenesis and for the elongation of the flagellar filament by facilitating polymerization of the flagellin monomers at the tip of growing filament. Forms a capping structure, which prevents flagellin subunits (transported through the central channel of the flagellum) from leaking out without polymerization at the distal end.

Gene Ontology:
Function: bacterial-type flagellum hook; cell adhesion; extracellular region